Caption: SPN of Wnt/ homeostasis model, the red colour place in SPN shows the in mitochondria. This model does not lead the signalling network towards the apoptotic pathway
Paper: Petri Net modelling approach for analysing the behaviour of  Wnt/    ‐catenin  and  Wnt/  Ca2+  signalling pathways in arrhythmogenic right ventricular cardiomyopathy. Nazia Azim, et al. IET Syst Biol. 2020 Dec;14(6):350-367. PMC8687399, F9
Pathway figure: Petri Net modelling approach for analysing the behaviour of  Wnt/    ‐catenin  and  Wnt/  Ca2+  signalling pathways in arrhythmogenic right ventricular cardiomyopathy
